MNXR197401: reaction in the MetaNetX namespace

Reaction: 7,9,12-Decaketide intermediate 6 (MNXM10408) = 12-Deoxyaklanonic acid (MNXM1372264)
Not balanced or not checked.
Compounds:
- 7,9,12-Decaketide intermediate 6 (MNXM10408; chebi:81681), C21H21O8S*, charge 0, SMILES [*]SC(=O)CC(=O)CC(=O)CC1=CC=CC(O)=C1C(=O)CC(=O)CC(=O)CC(=O)CC
- 12-Deoxyaklanonic acid (MNXM1372264; chebi:31054), C21H18O7, charge 0, SMILES CCC(=O)CC(=O)C1=C(O)C2=C(C=C1CC(=O)O)CC1=CC=CC(O)=C1C2=O

The same reaction in each source database:
- KEGG R09326: 7,9,12-Decaketide intermediate 6 <=> 12-Deoxyaklanonic acid
